SLCO1B1
Organism: Homo sapiens
Identifier: Q9Y6L6
Protein name: Solute carrier organic anion transporter family member 1B1

Regulation collected from pathway and interaction resources:
- LYN (Tyrosine-protein kinase Lyn) acts on SLCO1B1 [PhosphoSite; PMID 33664059]
- Signalling regulators without a cited paper, each activates SLCO1B1: HNF1A [Wang]
- HNF1A (Hepatocyte nuclear factor 1-alpha) induces transcription of SLCO1B1 [ExTRI, NTNU.Curated; PMID 11483603, 12601360, 17932728]
- Small molecules without a cited paper, each acts on SLCO1B1: 126941, 148124, 216239, 30323, 31703, 36314, 36462, 41867, 4212, 42890, 5311128, 60750, 6253, 657237 [CancerDrugsDB]
- Phosphorylation at Tyr645 by LYN [PhosphoSite]
- Binding partners, no direction known: NR0B2 [KEGG]

Intercellular roles and location: cell surface, extracellular, intracellular, plasma membrane, receptor, transmembrane, transporter